Candidate Homo sapiens genes, from OCR of the figure and alias matching: CUL3, MAF, NQO1

Caption: Proposed mechanisms of N-acetylcysteine action on redox regulation and glutamatergic signaling via Nrf2–ARE pathway activation. NAC enhances nuclear translocation of Nrf2 by disrupting Keap1-mediated degradation, either directly under oxidative stress or indirectly through increased mitochondrial hydrogen sulfide (H2S) production from 3-mercaptopyruvate metabolism. H2S modifies cysteine residues on Keap1, impairing its repressive function and releasing Nrf2. Once in the nucleus, Nrf2 activates antioxidant response element (ARE)-driven gene transcription, upregulating key antioxidant systems including GSH, GPx, NQO1, GSTs, Trx, and TrxR. This contributes to redox homeostasis and may also enhance NADPH production through the pentose phosphate pathway. NAC further promotes cystine uptake via xCT (System x−), facilitating both GSH biosynthesis and glutamate efflux. The extracellular glutamate stimulates presynaptic inhibitory mGlu2/3 receptors, reducing glutamate release and excitotoxicity. In parallel, NAC increases astrocytic GLT-1 expression, supporting glutamate clearance and maintaining synaptic stability
Paper: The Central Nervous System Modulatory Activities of N-Acetylcysteine: A Synthesis of Two Decades of Evidence. Desislava Ivanova Cherneva, et al. Curr Issues Mol Biol. 2025 Sep;47(9). PMC12468530, F2
Pathway figure: Proposed mechanisms of N-acetylcysteine action on redox regulation and glutamatergic signaling via Nrf2–ARE pathway activation
